Acad11 (MGI:MGI:2143169)
Organism: Mus musculus
Type: Gene Ontology causal activity model

Other statements:
- Acad11 (located in mitochondrion) [high throughput direct assay: PMID 18614015]